Reaction: a 2-acyl-sn-glycero-3-phosphocholine + a fatty acid = a 1,2-diacyl-sn-glycero-3-phosphocholine + H2O
Not balanced or not checked.
Compounds:
- a 2-acyl-sn-glycero-3-phosphocholine (MNXM1108087; chebi:57875), C9H19NO7P*, charge 0, SMILES [*]C(=O)O[C@H](CO)COP(=O)([O-])OCC[N+](C)(C)C
- a fatty acid (MNXM1371144; chebi:28868), CO2*, charge -1, SMILES [*]C(=O)[O-]
- a 1,2-diacyl-sn-glycero-3-phosphocholine (MNXM1364390; chebi:57643), C10H18NO8P*2, charge 0, SMILES [*]C(=O)OC[C@H](COP(=O)([O-])OCC[N+](C)(C)C)OC([*])=O
- H2O (WATER; mnx:WATER), H2O, charge 0, SMILES [H]O[H]

The same reaction in each source database:
- Rhea: a 1,2-diacyl-sn-glycero-3-phosphocholine + H2O = a 2-acyl-sn-glycero-3-phosphocholine + a fatty acid + H(+)

Names: phospholipase A1
EC numbers: 3.1.1.32 (phospholipase A1)
Source identifiers: Rhea 18689
MetaNetX MNXR165961
